Text mining of the figure suggests these Homo sapiens genes: SAT1, NDUFAB1

Caption: TE less NR-PKSs involved in asperthecin (21, Apt pathway) and monodictyphenone (24, Mdp pathway) biosynthesis
Paper: Unraveling polyketide synthesis in members of the genus Aspergillus. Yi-Ming Chiang, et al. Appl Microbiol Biotechnol. ;86(6):1719-1736. PMC3110678, F6
Pathway figure: TE less NR-PKSs involved in asperthecin (21, Apt pathway) and monodictyphenone (24, Mdp pathway) biosynthesis
